EC 1.14.13.1: salicylate 1-monooxygenase (BRENDA) (part 3 of 3)

Expression:
- down-regulated (in mixed Pseudomonas reinekei MT1 with Achromobacter xylosoxidans MT3 cultures, analyzed by 2-D electrophoresis); Pseudomonas reinekei [Bobadilla Fazzini 2009]
- up-regulated (5-chlorosalicylate induces the enzyme); Pseudomonas reinekei [Camara 2007]
- up-regulated (gene Shy1 is transcriptionally induced during the biotrophic stages of development but not required for virulence during seedling infection. The trigger for Shy1 transcriptional induction is salicylic acid); Ustilago maydis [Rabe 2013]
- up-regulated (gene salA is transcriptionally upregulated in Trichophyton rubrum in response to terbinafine); Trichophyton rubrum [Santos 2018]
- up-regulated (the enzyme is highly induced by salicylate. FgShy1 expression is induced about fourfold during wheat head infection); Fusarium graminearum [Hao 2019]
- up-regulated (the enzyme is highly induced by salicylic acid); Aspergillus niger [Lubbers 2021]
- up-regulated (the enzyme is only very slightly induced by salicylate); Fusarium graminearum [Hao 2019]

Localisation:
- cytoplasm; Ustilago maydis [Rabe 2013]
- nucleus; Ustilago maydis [Rabe 2013]

Source tissue:
- transcript levels of SlSA1H are highest in stems and its expression is correlated with the formation of the methylated catechol derivatives guaiacol and veratrole; Solanum lycopersicum [Zhou 2021]
- transcriptome analysis; Aspergillus niger [Lubbers 2021]
- very low activity in succinate-grown cells; Pseudomonas reinekei [Nikodem 2003]
- commercial preparation; Pseudomonas sp. [Huang 2010]
- culture condition:4-methylsalicylate-grown cell; Pseudomonas reinekei [Camara 2007]
- culture condition:5-chlorosalicylate-grown cell; Pseudomonas reinekei [Nikodem 2003, Camara 2007]
- culture condition:5-methylsalicylate-grown cell; Pseudomonas reinekei [Camara 2007]
- culture condition:phenanthrene-grown cell; Alcaligenes sp. [Deveryshetty 2010]
- culture condition:salicylate-grown cell; Pseudomonas reinekei, Alcaligenes sp. [Nikodem 2003, Camara 2007, Deveryshetty 2010]
- leaf; Nicotiana tabacum, Lotus japonicus, Medicago truncatula, Solanum lycopersicum [Alamillo 2006, Stacey 2006, Zhou 2021]
- root; Lotus japonicus, Medicago truncatula [Stacey 2006]
- stem; Solanum lycopersicum [Zhou 2021]

Variants:
- construction of a strain with multiple copies of salA via protoplast transformations, the mutant exhibits elevated expression of salA and increased terbinafine resistance; Trichophyton rubrum [Santos 2018]
- construction of transgenic plants, using wild-type Columbia(0) plants and sid2 mutant plants, overexpressing the bacterial NahG, germination of NahG transgenic plants is influenced to a lesser degree by high salinity. Catechol accumulates in the transgenic plants and acts as an antioxidant that compromises the inhibitory effects of high salinity. Salicylic acid promotes seed germination under high salinity by modulating antioxidant activity in transgenic Arabidopsis thaliana, detailed overview; Pseudomonas putida [Lee 2010]
- generation of SlSA1H antisense knockdown transgenic tomato plants. In three analyzed SlSA1H RNAi lines (RNAi-23, RNAi-4, and RNAi-22), mRNA levels of SlSA1H relative to wild-type are reduced by 54%, 59%, and 56% in stems, respectively, and by 35%, 55%, and 66% in leaves, respectively. Whereas no significant morphological changes are observed in these plants, the guaiacol levels relative to wild-type are reduced by 47%, 52%, and 60% in stems, respectively, and by 22%, 24%, and 65% in leaves, respectively. Veratrole cannot be detected in any of these three RNAi lines; Solanum lycopersicum [Zhou 2021]
- generation of a disruption mutant of Fusarium graminearum strain NRRL 46422 gene shyC, replacement of FgShyC is confirmed by genome sequencing and analysis; Fusarium graminearum [Hao 2019]
- generation of enzyme deletion mutants. The wild-type strain PH-1 degrades approximately 80% of the added salicylate (SA) whereas Fgshy1 deletion mutants are significantly reduced in their ability to degrade SA in liquid culture. Compared to media control, Fgshy1-M1 and M2 mutants are able to degrade 10 and 11% of the SA, respectively, but mutant Fgshy1-M18 is almost inactive. With addition of SA at concentrations of 1 and 2 mM, the Fgshy1 mutant grows slightly slower than the wild-type PH-1 and the hyphae turn yellow. But no significant growth difference between Fgshy1 mutant and PH-1 is found by statistical analysis. Disruption of FgShy1 does not significantly affect Fusarium graminearum; Fusarium graminearum [Hao 2019]
- generation of six deletion mutants, the DELTAshyA, DELTAdhbA, DELTAcrcA, DELTA43 (putative salicylate hydroxylase), DELTA2597 (putative salicylate 3-hydroxylase), and DELTA5330 (putative catechol 1,2-dioxygenase) mutants. The growth of the DELTAshyA mutant is reduced on salicylic acid but not on the other aromatic compounds tested, confirming its role as the salicylate hydroxylase of Aspergillus niger. Growth of the DELTAdhbA mutant is reduced on 2,3-dihydroxybenzoic acid but not on salicylic acid or catechol, confirming its metabolic role. Deletion of crcA results in growth similar to that of the no-carbon source control on salicylic acid, 2,3-dihydroxybenzoic acid, and catechol, while deletion of NRRL3_5330 or hqdA does not result in a phenotype, indicating that crcA encodes the catechol 1,2-dioxygenase of Aspergillus niger. Growth of the DELTA43, DELTA5330, and DELTA2597 mutants do not result in any phenotypes on the tested aromatic compounds; Aspergillus niger [Lubbers 2021]
- K163E (site directed mutagenesis, Lys163 is involved in the NADH-binding site); Pseudomonas putida [Suzuki 2000]
- K163G (site directed mutagenesis, Lys163 is involved in the NADH-binding site); Pseudomonas putida [Suzuki 2000]
- K163R (site directed mutagenesis, Lys163 is involved in the NADH-binding site); Pseudomonas putida [Suzuki 2000]

Subunits:
- three-component Fe-S protein complex: the oxygenase component, designated PhnII, exhibits an alpha3beta3 heterohexameric structure and contains one Rieske-type [2Fe-2S] cluster and one mononuclear iron per alpha subunit. In the presence of purified reductase (PhnA4) and ferredoxin (PhnA3) components, PhnII catalyzes the hydroxylation of salicylate to catechol; Sphingomonas sp. [Jouanneau 2007]
- x * 44000, SDS-PAGE; Epichloe festucae [Ambrose 2015]
- x * 49200, recombinant His-tagged enzyme, SDS-PAGE; Aspergillus niger [Lubbers 2021]
- x * 50712, sequence calculation, x * 48000, SalD, SDS-PAGE; Pseudomonas reinekei [Camara 2007]
- x * 54000, SDS-PAGE; Pseudomonas putida [Uemura 2016]
- dimer (2 * 43000-48700, sedimentation equilibrium); Pseudomonas sp. [Kamin 1978, White-Stevens 1972]
- monomer; Pseudomonas putida [Costa 2019]
- monomer (1 * 45000, SDS-PAGE); Pseudomonas putida [You 1990]
- monomer (1 * 45300 SDS-PAGE); Cutaneotrichosporon cutaneum [Sze 1984]
- monomer (1 * 46000, SDS-PAGE); Pseudomonas fluorescens, Pseudomonas putida [Puntus 2015]
- monomer (1 * 52000, SDS-PAGE under dissociating conditions); Pseudomonas putida [Takemori 1974]

Molecular weight:
- 43000 Da (SDS-PAGE); Pseudomonas putida [Banat 1994]
- 43000-48700 Da (gel filtration, sedimentation equilibrium, calculation of MW per flavin); Pseudomonas sp. [Kamin 1978, White-Stevens 1972]
- 43400-45300 Da (gel filtration, SDS-PAGE); Cutaneotrichosporon cutaneum [Sze 1984]
- 45000 Da (SDS-PAGE); Pseudomonas putida [Balashova 2001]
- 45000 Da (SDS-PAGE,gel filtration); Pseudomonas putida [You 1990]
- 45000 Da (recombinant native and mutant protein, expressed in E. coli, SDS-PAGE); Pseudomonas putida [Suzuki 2000]
- 45300 Da (1 * 45300 SDS-PAGE); Cutaneotrichosporon cutaneum [Sze 1984]
- 47000 Da (SDS-PAGE); Pseudomonas sp. [Zhao 2005]
- 48000 Da (x * 50712, sequence calculation, x * 48000, SalD, SDS-PAGE); Pseudomonas reinekei [Camara 2007]
- 50712 Da (x * 50712, sequence calculation, x * 48000, SalD, SDS-PAGE); Pseudomonas reinekei [Camara 2007]
- 52000 Da (1 * 52000, SDS-PAGE under dissociating conditions); Pseudomonas putida [Takemori 1974]
- 57000 Da (SDS-PAGE); Pseudomonas sp. [Katagiri 2005]
- 57200 Da (calculation from diffusion and sedimentation data); Pseudomonas sp. [Yamamoto 1965]

pH optimum:
- 6 (recombinant His-tagged enzyme); Aspergillus niger [Lubbers 2021]
- 7-7.5; Pseudomonas putida [Balashova 2001]
- 7-8.5; Pseudomonas sp. [White-Stevens 1972]
- 7.5; Cutaneotrichosporon cutaneum [Sze 1984]
- 7.5 (assay at); Alcaligenes sp. [Deveryshetty 2010]
- 7.5-8; Pseudomonas sp. [Yamamoto 1965]
- 7.8 (substrate salicylaldehyde); Pseudomonas putida [Suzuki 1981]
- 8; Pseudomonas sp. [Cui 2007b]
- 8 (assay at); Pseudomonas sp., Fusarium graminearum [Huang 2010, Hao 2019]
- 8 (substrate o-iodophenol); Pseudomonas putida [Suzuki 1991b]
- 8.5 (assay at); Pseudomonas putida [Costa 2019]

pH range:
- 3.5-11 (activity range, profile overview); Pseudomonas putida [Costa 2019]
- 4.5-8.5 (activity range, profile overview); Aspergillus niger [Lubbers 2021]
- 6-10 (about 50% of activity maximum at pH 6 and 10); Pseudomonas sp. [Yamamoto 1965]
- 6-8 (65% of maximal activity at pH 6, 96% of maximal activity at pH 8); Pseudomonas putida [Balashova 2001]
- 6.5-8.5 (about 75% of activity maximum at pH 6.5 and 8.5); Cutaneotrichosporon cutaneum [Sze 1984]

Temperature optimum:
- 20 °C (assay at); Pseudomonas sp. [Yamamoto 1965]
- 25 °C (assay at); Pseudomonas reinekei, Fusarium graminearum, Pseudomonas putida [Nikodem 2003, Camara 2007, Hao 2019, Costa 2019]
- 25-27 °C (assay at); Pseudomonas sp. [Kamin 1978]
- 30 °C; Pseudomonas putida [Balashova 2001]
- 30 °C (assay at); Alcaligenes sp. [Deveryshetty 2010]
- 30 °C (in vivo assay at); Aspergillus niger [Lubbers 2021]
- 37 °C (assay at); Pseudomonas sp. [Huang 2010]
- 45-50 °C (purified recombinant His-tagged enzyme); Aspergillus niger [Lubbers 2021]

Temperature range:
- 20-50 °C (62% of maximal activity at 20°C, 70% of maximal activity at 50°C, no activity at 55°C); Pseudomonas putida [Balashova 2001]
- 20-65 °C (activity range, profile overview); Aspergillus niger [Lubbers 2021]

pH stability:
- 8 (highest stability); Pseudomonas sp. [Yamamoto 1965]

Thermal stability:
- 25 °C (apoenzyme unstable above); Pseudomonas sp. [Yamamoto 1965]
- 38 °C (2 h, 10% loss of activity in the presence of FAD); Pseudomonas sp. [Yamamoto 1965]
- 38 °C (30 min, complete inactivation in absence of FAD); Pseudomonas sp. [Yamamoto 1965]
- 60 °C (5 min, cell-free extract, in presence of 1-hydroxy-2-naphthoic acid, inactivation); Alcaligenes sp. [Deveryshetty 2010]
- 80 °C (purified recombinant enzyme, pH 6.0, 10 min inactivation); Aspergillus niger [Lubbers 2021]

Stability:
- dithiothreitol, 0.5 mM, stabilizes; Cutaneotrichosporon cutaneum [Sze 1984]
- glycerol, 10%, stabilizes; Pseudomonas putida [You 1990]
- loses its activity after ammonium sulfate fractionation and dialysis, and its full activity is restored by the addition of a heat-stable factor of rat liver; Pseudomonas sp. [Katagiri 2005]

Storage:
- -20°C, 20 mM KH2PO4 buffer pH 7.5; Pseudomonas putida [Balashova 2001]
- -20°C, stable for a few weeks; Pseudomonas putida [Takemori 1969]
- 4°C, 0.5 mM dithiothreitol, 10% loss of activity after 1 week; Cutaneotrichosporon cutaneum [Sze 1984]

Crystal structure:
- apoenzyme is crystallized by dialysis method, using ammonium sulfate as the precipitant; Pseudomonas putida [Suzuki 2000]
- complexed with FAD, sitting drop vapor diffusion method, using 1.26 M ammonium sulfate, 200 mM lithium sulfate and 100 mM Tris-HCl buffer at pH 8.5; Pseudomonas putida [Uemura 2016]
- purified recombinant detagged apoform of NahG, hanging drop vapor diffusion method, crystallization from reservoir solution containing 1.5 M ammonium sulfate, 0.1 M Tris, pH 8.5, and 12% v/v glycerol, method optimization, 18°C, cryoprotectant solution is formed by the reservoir solution supplemented with 10% v/v ethylene glycol, and 0.06 M sodium iodide, X-ray diffraction structure determination and analysis at 2.0 A resolution, structure modeling using the structure with PDB ID 6BZ5 as a template; Pseudomonas putida [Costa 2019]

Cloning:
- biotransformation experiments with resting cells of Escherichia coli JM109 harboring recombinant ahd genes reveal that AhdA2cA1c, AhdA1dA2d, and AhdA1eA2e can function as a salicylate 1-hydroxylase; Sphingobium sp. [Pinyakong 2003]
- expressed in Escherichia coli BL21(DE3) cells; Pseudomonas putida [Uemura 2016]
- expressed in Escherichia coli BL21-CodonPlus (DE3)-RIPL cells; Epichloe festucae [Ambrose 2015]
- expressed in Escherichia coli strain BL21(DE3); Pseudomonas sp. [Zhao 2005]
- expressed in Escherichia coli XL1-Blue cells; Pseudomonas putida [Fang 2016]
- expressed in Nicotiana tabacum; Candidatus Liberibacter asiaticus [Li 2017]
- expression in Arabidopsis thalaina, with chloroplast targeting sequence; Arabidopsis thaliana [Fragniere 2011]
- expression in Escherichia coli; Pseudomonas putida [Suzuki 2000]
- gene nahG, recombinant expression of His6-tagged enzyme in Escherichia coli strain Rosetta (DE3); Pseudomonas putida [Costa 2019]
- gene salA, DNA and amino acid sequence determination and analysis, phylogenetic analysis; Pseudomonas reinekei [Camara 2007]
- gene salA, quantitative RT-PCR enzyme expression analysis; Trichophyton rubrum [Santos 2018]
- gene shy1, DNA and amino acid sequence determination and analysis, sequence comparisons and phylogenetic analysis, quantitative RT-PCR enzyme expression analysis; Fusarium graminearum [Hao 2019]
- gene shyA or NRRL3_9723, DNA and amino acid sequence determination and analysis, enzyme expression analysis, gene NRRL3_9723 shows high amino acid similarity to Shy1 from Fusarium graminearum (FgShy1) (65.1%) and to a putative salicylate hydroxylase (AN2114) from Aspergillus nidulans (77.3%), sequence comparisons and phylogenetic analysis, recombinant expression of His-tagged enzyme in Escherichia coli strain BL21(DE3); Aspergillus niger [Lubbers 2021]
- gene shyC, DNA and amino acid sequence determination and analysis, sequence comparisons and phylogenetic analysis, quantitative RT-PCR enzyme expression analysis; Fusarium graminearum [Hao 2019]
- gene Solyc08g063130, DNA and amino acid sequence determination and analysis, sequence comparisons and phylogenetic analysis and tree, transient recombinant expression in Nicotiana benthamiana leaves; Solanum lycopersicum [Zhou 2021]
- transgenic Populus tremula x Populus alba hybrid expressing the nahG transgene. Expression of nahG decreases quinic acid conjugates and increased catechol glucoside, while exerting little effect on levels of salicylic acid and catechol, the substrate and product, respectively, of the nahG enzyme; Pseudomonas putida [Morse 2007]

Purification:
- affinity chromatography; Pseudomonas sp. [You 1981]
- cells grown on 1-hydroxy-2-naphthoate; Pseudomonas putida [Balashova 2001]
- DEAE-Toyopearl 650M column chromatography, phenyl Sepharose CL6B column chromatography, and Sephacryl gel filtration; Pseudomonas fluorescens, Pseudomonas putida [Puntus 2015]
- HisTrap column chromatography; Pseudomonas putida [Fang 2016]
- native enzyme from 5-chlorosalicylate-grown cells by anion exchange chromatography and gel filtration; Pseudomonas reinekei [Camara 2007]
- Ni-NTA column chromatography and Superdex 75 gel filtration; Pseudomonas putida [Uemura 2016]
- Ni-NTA His Bind resin column chromatography; Pseudomonas sp. [Zhao 2005]
- oxygenase component PhnII; Sphingomonas sp. [Jouanneau 2007]
- recombinant expression of His6-tagged enzyme from Escherichia coli strain Rosetta (DE3) by nickel affinity chromatography, tag cleavage and a second step of nickel affinity chromatography; Pseudomonas putida [Costa 2019]
- recombinant His-tagged enzyme from Escherichia coli strain BL21(DE3) by nickel affinity chromatography; Aspergillus niger [Lubbers 2021]
- TALON metal affinity resin column chromatography; Epichloe festucae [Ambrose 2015]

Application:
- analysis (an amperometric biosensor is developed for the interference-free determination of L-glutamate with a bienzyme-based Clark electrode. This sensor is based on the specific dehydrogenation by L-glutamate dehydrogenase (EC 1.4.1.3) in combination with salicylate hydroxylase (EC 1.14.13.1). The enzymes are entrapped by a poly(carbamoyl) sulfonate (PCS) hydrogel on a Teflon membrane); Pseudomonas sp. [Cui 2007a]
- analysis (biosensor system for determining salicylate in body fluids); Pseudomonas putida [Banat 1994]
- analysis (two types of amperometric ATP biosensors are developed by using the coimmobilization of salicylate hydroxylase (SHL, EC 1.14.13.1), glucose-6-phosphate dehydrogenase (G6PDH, EC 1.1.1.49), and hexokinase (HEX, EC 2.7.1.1) on a Clark-type oxygen electrode and on a screenprinted electrode. The principles of the determination schemes are as follows: HEX transfers the phosphate group from ATP to glucose to form glucose-6-phosphate. G6PDH catalyzes the specific dehydrogenation of glucose-6-phosphate by consuming NAD+. The product, NADH initiates the irreversible decarboxylation and hydroxylation of salicylate by SHL to consume dissolved oxygen and generate catechol. This results in a detectable signal on a Clark-type electrode due to the SHL-enzymatic consumption of oxygen, or a detectable signal on a screen-printed electrode due to the SHL-enzymatic generation of catechol in the measurement of ATP. Both sensors show high performance characteristics with broad detection ranges, short measuring times, and good specificities); Pseudomonas sp. [Cui 2008a]
- analysis (usage of the enzyme in a fluorescence assay that detects 3-hydroxybutyrate and cholesterol in the nanomolar range and is more sensitive than the current SHL-dehydrogenase amperometric sensors, making it applicable to the construction of a fiber-optic fluorescence biosensor for clinical diagnostic uses); Pseudomonas sp. [Huang 2010]
- diagnostics (usage of the enzyme in a fluorescence assay that detects 3-hydroxybutyrate and cholesterol in the nanomolar range and is more sensitive than the current SHL-dehydrogenase amperometric sensors, making it applicable to the construction of a fiber-optic fluorescence biosensor for clinical diagnostic uses); Pseudomonas sp. [Huang 2010]

Names used:
- Efe-shyA; Epichloe festucae [Ambrose 2015]
- FAD/NADH-dependent SA 1-hydroxylase; Solanum lycopersicum [Zhou 2021]
- FAD_binding_3 domain-containing protein (UniProt); Fusarium graminearum [Hao 2019]
- FGSG_03657; Fusarium graminearum [Hao 2019]
- FgShy1; Fusarium graminearum [Hao 2019]
- FgShyC; Fusarium graminearum [Hao 2019]
- flavin-dependent monooxygenase salicylate hydroxylase; Pseudomonas putida [Costa 2019, Wang 2018]
- NahG; Pseudomonas sp., Nicotiana tabacum, Lotus japonicus, Medicago truncatula, Pseudomonas putida, Arabidopsis thaliana, Pseudomonas fluorescens [Zhao 2005, Alamillo 2006, Stacey 2006, Morse 2007, Lee 2010, Fragniere 2011, Puntus 2015, Fang 2016, Pereira 2022, Costa 2019]
- NahU; Pseudomonas sp., Pseudomonas fluorescens, Pseudomonas putida [Zhao 2005, Puntus 2015]
- NRRL3_9723; Aspergillus niger [Lubbers 2021]
- SA 1-decarboxylase/hydroxylase; Solanum lycopersicum [Zhou 2021]
- SA 1-hydroxylase; Solanum lycopersicum [Zhou 2021]
- SA hydroxylase; Fusarium graminearum [Hao 2019]
- SA1H; Solanum lycopersicum [Zhou 2021]
- SahA; Candidatus Liberibacter asiaticus [Li 2017]
- salA; Trichophyton rubrum [Santos 2017, Santos 2018]
- salcylic acid 1-hydroxylase (UniProt); Solanum lycopersicum [Zhou 2021]
- SALH; Pseudomonas putida [Uemura 2016, Wang 2018]
- salicylate 1-hydroxylase; Pseudomonas reinekei, Sphingomonas sp. [Nikodem 2003, Camara 2007, Jouanneau 2007, Bobadilla Fazzini 2009]
- Salicylate 1-monooxygenase; Trichophyton rubrum [Santos 2018]
- salicylate hydroxylase; Pseudomonas reinekei, Fusarium sp., Pseudomonas sp., Nicotiana tabacum, Lotus japonicus, Medicago truncatula, Pseudomonas stutzeri, Pseudomonas fluorescens, Pseudomonas putida, Alcaligenes sp., Epichloe festucae, Aspergillus niger, Fusarium graminearum [Nikodem 2003, Dodge 2005, Katagiri 2005, Zhao 2005, Alamillo 2006, Stacey 2006, Camara 2007, Lanfranconi 2009, Akhmetov 2008, Sazonova 2008, Huang 2010, Deveryshetty 2010, Lee 2010, Puntus 2015, Uemura 2016, Fang 2016, Cui 2007b, Ambrose 2015, Cui 2008b, Lubbers 2021, Pereira 2022, Hao 2019, Costa 2019, Wang 2018]
- salicylate, NADH: oxygen oxidoreductase; Pseudomonas fluorescens, Pseudomonas putida [Puntus 2015]
- salicylate, NADH: oxygen oxidoreductase (1-hydroxylating, decarboxylating); Pseudomonas putida [Uemura 2016]
- salicylate-1-hydroxylase; Alcaligenes sp. [Deveryshetty 2010]
- salicylic acid hydroxylase; Candidatus Liberibacter asiaticus, Aspergillus niger [Li 2017, Lubbers 2021]
- SalOH; Pseudomonas reinekei [Nikodem 2003, Camara 2007]
- SHL; Pseudomonas sp. [Cui 2008a, Huang 2010, Cui 2007b, Cui 2008b]
- Shy1; Ustilago maydis, Fusarium graminearum [Rabe 2013, Hao 2019]
- ShyA; Aspergillus niger [Lubbers 2021]
- ShyC; Fusarium graminearum [Hao 2019]
- SlSA 1H; Solanum lycopersicum [Zhou 2021]
- SlSA1H; Solanum lycopersicum [Zhou 2021]
- Solyc08g063130; Solanum lycopersicum [Zhou 2021]

References:
[Takemori 1969] Takemori, S.; Yasuda, H.; Mihara, K.; Suzuki, K.; Katagiri, M. Mechanism of the salicylate hydroxylase reaction. II. The enzyme-substrate complex (1969), Biochim. Biophys. Acta, 191, 58-68.
[Yamamoto 1965] Yamamoto, S.; Katagiri, M.; Maeno, H.; Hayaishi, O. Salicylate hydroxylase, a monooxygenase requiring flavin adenine dinucleotide (1965), J. Biol. Chem., 240, 3408-3413.
[Kamin 1978] Kamin, H.; White-Stevens, R.H.; Presswood, R.P. Salicylate hydroxylase (1978), Methods Enzymol., 53, 527-543.
[Suzuki 1991b] Suzuki, K.; Gomi, T.; Kaidoh, T.; Itagaki, E. Hydroxylation of o-halogenophenol and o-nitrophenol by salicylate hydroxylase (1991), J. Biochem., 109, 348-353.
[Takemori 1974] Takemori, S.; Hon-Nami, K.; Kawahara, F.; Katagiri, M. Mechanism of the salicylate 1-monooxygenase reaction. VI. The monomeric nature of the enzyme (1974), Biochim. Biophys. Acta, 342, 137-144.
[White-Stevens 1972] White-Stevens, R.H.; Kamin, H. Studies of a flavoprotein, salicylate hydroxylase. I. Preparation, properties, and the uncoupling of oxygen reduction from hydroxylation (1972), J. Biol. Chem., 247, 2358-2370.
[Suzuki 1981] Suzuki, K.; Katagiri, M. Mechanism of salicylate hydroxylase-catalyzed decarboxylation (1981), Biochim. Biophys. Acta, 657, 530-534.
[You 1981] You, K.S.; Roe, C.R. Affinity chromatography of Pseudomonas salicylate hydroxylase (1981), Anal. Biochem., 114, 177-185.
[You 1990] You, I.S.; Murray, R.I.; Jollie, D.; Gunsalus, I.C. Purification and characterization of salicylate hydroxylase from Pseudomonas putida PpG7 (1990), Biochem. Biophys. Res. Commun., 169, 1049-1054.
[Suzuki 2000] Suzuki, K.; Asao, E.; Nakamura, Y.; Nakamura, M.; Ohnishi, K.; Fukuda, S. Overexpression of salicylate hydroxylase and the crucial role of Lys163 as its NADH binding site (2000), J. Biochem., 128, 293-299.
[Banat 1994] Banat, I.M.; Marchant, A.; Nigam, P.; Gaston, S.J.S.; Kelly, B.A.; Marchant, R. Production, partial characterization, and potential diagnostic use of salicylate hydroxylase from Pseudomonas putida UUC-1 (1994), Enzyme Microb. Technol., 16, 665-670.
[Balashova 2001] Balashova, N.V.; Stolz, A.; Knackmuss, H.J.; Kosheleva, I.A.; Naumov, A.V.; Boronin, A.M. Purification and characterization of a salicylate hydroxylase involved in 1-hydroxy-2-naphthoic acid hydroxylation from the naphthalene and phenanthrene-degrading bacterial strain Pseudomonas putida BS202-P1 (2001), Biodegradation, 12, 179-188.
[Sze 1984] Sze, I.S.Y.; Dagley, S. Properties of salicylate hydroxylase and hydroxyquinol 1,2-dioxygenase purified from Trichosporon cutaneum (1984), J. Bacteriol., 159, 353-359.
[Nikodem 2003] Nikodem, P.; Hecht, V.; Schlomann, M.; Pieper, D.H. New bacterial pathway for 4- and 5-chlorosalicylate degradation via 4-chlorocatechol and maleylacetate in Pseudomonas sp. strain MT1 (2003), J. Bacteriol., 185, 6790-6800.
[Pinyakong 2003] Pinyakong, O.; Habe, H.; Yoshida, T.; Nojiri, H.; Omori, T. Identification of three novel salicylate 1-hydroxylases involved in the phenanthrene degradation of Sphingobium sp. strain P2 (2003), Biochem. Biophys. Res. Commun., 301, 350-357.
[Dodge 2005] Dodge, A.G.; Wackett, L.P. Metabolism of bismuth subsalicylate and intracellular accumulation of bismuth by Fusarium sp. strain BI (2005), Appl. Environ. Microbiol., 71, 876-882.
[Katagiri 2005] Katagiri, M. Early years of oxygenase research in Bethesda, Osaka, Urbana, and Kanazawa (2005), Biochem. Biophys. Res. Commun., 338, 285-289.
[Zhao 2005] Zhao, H.; Chen, D.; Li, Y.; Cai, B. Overexpression, purification and characterization of a new salicylate hydroxylase from naphthalene-degrading Pseudomonas sp. strain ND6 (2005), Microbiol. Res., 160, 307-313.
[Alamillo 2006] Alamillo, J.M.; Saenz, P.; Garcia, J.A. Salicylic acid-mediated and RNA-silencing defense mechanisms cooperate in the restriction of systemic spread of plum pox virus in tobacco (2006), Plant J., 48, 217-227.
[Stacey 2006] Stacey, G.; McAlvin, C.B.; Kim, S.Y.; Olivares, J.; Soto, M.J. Effects of endogenous salicylic acid on nodulation in the model legumes Lotus japonicus and Medicago truncatula (2006), Plant Physiol., 141, 1473-1481.
[Camara 2007] Camara, B.; Bielecki, P.; Kaminski, F.; dos Santos, V.M.; Plumeier, I.; Nikodem, P.; Pieper, D.H. A gene cluster involved in degradation of substituted salicylates via ortho cleavage in Pseudomonas sp. strain MT1 encodes enzymes specifically adapted for transformation of 4-methylcatechol and 3-methylmuconate (2007), J. Bacteriol., 189, 1664-1674.
[Jouanneau 2007] Jouanneau, Y.; Micoud, J.; Meyer, C. Purification and characterization of a three-component salicylate 1-hydroxylase from Sphingomonas sp. strain CHY-1 (2007), Appl. Environ. Microbiol., 73, 7515-7521.
[Cui 2007a] Cui, Y.; Barford, J.P.; Renneberg, R. Development of an interference-free biosensor for L-glutamate using a bienzyme salicylate hydroxylase/L-glutamate dehydrogenase system (2007), Enzyme Microb. Technol., 41, 689-693.
[Morse 2007] Morse, A.M.; Tschaplinski, T.J.; Dervinis, C.; Pijut, P.M.; Schmelz, E.A.; Day, W.; Davis, J.M. Salicylate and catechol levels are maintained in nahG transgenic poplar (2007), Phytochemistry, 68, 2043-2052.
[Cui 2008a] Cui, Y.; Barford, J.P.; Renneberg, R. Amperometric trienzyme ATP biosensors based on the coimmobilization of salicylate hydroxylase, glucose-6-phosphate dehydrogenase, and hexokinase (2008), Sens. Actuators B Chem., B132, 1-4.
[Lanfranconi 2009] Lanfranconi, M.; Christie-Oleza, J.; Martin-Cardona, C.; Suarez-Suarez, L.; Lalucat, J.; Nogales, B.; Bosch, R. Physiological role of NahW, the additional salicylate hydroxylase found in Pseudomonas stutzeri AN10 (2009), FEMS Microbiol. Lett., 300, 265-272.
[Akhmetov 2008] Akhmetov, L.; Filonov, A.; Puntus, I.; Kosheleva, I.; Nechaeva, I.; Yonge, D.; Petersen, J.; Boronin, A. Horizontal transfer of catabolic plasmids in the process of naphthalene biodegradation in model soil systems (2008), Microbiology, 77, 23-32.
[Sazonova 2008] Sazonova, O.; Izmalkova, T.; Kosheleva, I.; Boronin, A. Salicylate degradation by Pseudomonas putida strains not involving the "classical" nah2 operon (2008), Microbiology, 77, 710-716.
[Bobadilla Fazzini 2009] Bobadilla Fazzini, R.A.; Bielecka, A.; Quintas, A.K.; Golyshin, P.N.; Preto, M.J.; Timmis, K.N.; dos Santos, V.A. Bacterial consortium proteomics under 4-chlorosalicylate carbon-limiting conditions (2009), Proteomics, 9, 2273-2285.
[Huang 2010] Huang, S.T.; Teng, C.J.; Lee, Y.H.; Wu, J.Y.; Wang, K.L.; Lin, C.M. Design and synthesis of a long-wavelength latent fluorogenic substrate for salicylate hydroxylase: a useful fluorimetric indicator for analyte determination by dehydrogenase-coupled biosensors (2010), Anal. Chem., 82, 7329-7334.
[Deveryshetty 2010] Deveryshetty, J.; Phale, P.S. Biodegradation of phenanthrene by Alcaligenes sp. strain PPH: partial purification and characterization of 1-hydroxy-2-naphthoic acid hydroxylase (2010), FEMS Microbiol. Lett., 311, 93-101.
[Lee 2010] Lee, S.; Kim, S.G.; Park, C.M. Salicylic acid promotes seed germination under high salinity by modulating antioxidant activity in Arabidopsis (2010), New Phytol., 188, 626-637.
[Fragniere 2011] Fragniere, C.; Serrano, M.; Abou-Mansour, E.; Metraux, J.P.; LHaridon, F. Salicylic acid and its location in response to biotic and abiotic stress (2011), FEBS Lett., 585, 1847-1852.
[Rabe 2013] Rabe, F.; Ajami-Rashidi, Z.; Doehlemann, G.; Kahmann, R.; Djamei, A. Degradation of the plant defence hormone salicylic acid by the biotrophic fungus Ustilago maydis (2013), Mol. Microbiol., 89, 179-188.
[Puntus 2015] Puntus, I.; Vlasova, E.; Sokolov, A.; Zakharchenko, N.; Funtikova, T. Properties of non-homologous salicylate hydroxylases of Pseudomonas bacteria (2015), Appl. Biochem. Microbiol., 51, 215-221 .
[Uemura 2016] Uemura, T.; Kita, A.; Watanabe, Y.; Adachi, M.; Kuroki, R.; Morimoto, Y. The catalytic mechanism of decarboxylative hydroxylation of salicylate hydroxylase revealed by crystal structure analysis at 2.5 A resolution (2016), Biochem. Biophys. Res. Commun., 469, 158-163 .
[Fang 2016] Fang, Y.; Bullock, H.; Lee, S.A.; Sekar, N.; Eiteman, M.A.; Whitman, W.B.; Ramasamy, R.P. Detection of methyl salicylate using bi-enzyme electrochemical sensor consisting salicylate hydroxylase and tyrosinase (2016), Biosens. Bioelectron., 85, 603-610 .
[Cui 2007b] Cui, Y.; Barford, J.P.; Renneberg, R. Development of an interference-free biosensor for L-glutamate using a bienzyme salicylate hydroxylase/L-glutamate dehydrogenase system (2007), Enzyme Microb. Technol., 41, 689-693 .
[Santos 2017] Santos, H.L.; Lang, E.A.S.; Segato, F.; Rossi, A.; Martinez-Rossi, N.M. Terbinafine resistance conferred by multiple copies of the salicylate 1-monooxygenase gene in Trichophyton rubrum (2017), Med. Mycol., 56, 378-381.
[Li 2017] Li, J.; Pang, Z.; Trivedi, P.; Zhou, X.; Ying, X.; Jia, H.; Wang, N. Candidatus Liberibacter asiaticus encodes a functional salicylic acid (SA) hydroxylase that degrades SA to suppress plant defenses (2017), Mol. Plant Microbe Interact., 30, 620-630 .
[Ambrose 2015] Ambrose, K.V.; Tian, Z.; Wang, Y.; Smith, J.; Zylstra, G.; Huang, B.; Belanger, F.C. Functional characterization of salicylate hydroxylase from the fungal endophyte Epichloe festucae (2015), Sci. Rep., 5, 10939 .
[Cui 2008b] Cui, Y.; Barford, J.P.; Renneberg, R. Amperometric trienzyme ATP biosensors based on the coimmobilization of salicylate hydroxylase, glucose-6-phosphate dehydrogenase, and hexokinase (2008), Sens. Actuators B Chem., 132, 1-4 .
[Lubbers 2021] Lubbers, R.J.M.; Dilokpimol, A.; Visser, J.; Hilden, K.S.; Maekelae, M.R.; de Vries, R.P. Discovery and functional analysis of a salicylic acid hydroxylase from Aspergillus niger (2021), Appl. Environ. Microbiol., 87, e02701-20 .
[Pereira 2022] Pereira, M.S.; de Araujo, S.S.; Nagem, R.A.P.; Richard, J.P.; Brandao, T.A.S. The role of remote flavin adenine dinucleotide pieces in the oxidative decarboxylation catalyzed by salicylate hydroxylase (2022), Bioorg. Chem., 119, 105561 .
[Hao 2019] Hao, G.; Naumann, T.; Vaughan, M.; McCormick, S.; Usgaard, T.; Kelly, A.; Ward, T. Characterization of a Fusarium graminearum salicylate hydroxylase (2019), Front. Microbiol., 10, 3219 .
[Costa 2019] Costa, D.M.A.; Gomez, S.V.; de Araujo, S.S.; Pereira, M.S.; Alves, R.B.; Favaro, D.C.; Hengge, A.C.; Nagem, R.A.P.; Brandao, T.A.S. Catalytic mechanism for the conversion of salicylate into catechol by the flavin-dependent monooxygenase salicylate hydroxylase (2019), Int. J. Biol. Macromol., 129, 588-600 .
[Santos 2018] Santos, H.; Lang, E.; Segato, F.; Rossi, A.; Martinez-Rossi, N. Terbinafine resistance conferred by multiple copies of the salicylate 1-monooxygenase gene in Trichophyton rubrum (2018), Med. Mycol., 56, 378-381 .
[Zhou 2021] Zhou, F.; Last, R.L.; Pichersky, E. Degradation of salicylic acid to catechol in Solanaceae by SA 1-hydroxylase (2021), Plant Physiol., 185, 876-891 .
[Wang 2018] Wang, X.; Hou, Q.; Liu, Y. Insights into the decarboxylative hydroxylation of salicylate catalyzed by the flavin-dependent monooxygenase salicylate hydroxylase (2018), Theoret. Chem. Accounts, 137, 89 .